TTF2 (transcription termination factor 2)
Homo sapiens, CollecTRI2

Regulator class: candidate transcription cofactor
Content: signed links from curated resources and from text mining of abstracts (ExTRI2); counts in brackets are statements of an increase or a decrease

Activated targets (1):
- TPO (thyroid peroxidase): ExTRI2, TRRUST (2 up, 1 down); PMID 8602863, 8196171, 10329730, 9214635, 10465294, 1732732, 10401666, 9653173

Repressed targets (1):
- TG (thyroglobulin): ExTRI2 (1 up, 1 down); PMID 9214635, 11325833

Targets with no sign in the literature, given a positive sign by the database's default rules (3):
- SLC5A5 (solute carrier family 5 member 5): ExTRI2; PMID 10401666, 9653173
- TSG101 (tumor susceptibility 101): TRRUST; PMID 21556761
- TSHR (thyroid stimulating hormone receptor): ExTRI2; PMID 10401666, 9653173
